Curated chemical-gene interactions, Comparative Toxicogenomics Database (part 4 of 20)
Organism: Mus musculus

- [Air Pollutants results in increased abundance of [Ozone co-treated with the compound]] which results in decreased expression of CCRL2 mRNA (PMID 34911549)
- [Air Pollutants results in increased abundance of [Ozone co-treated with the compound]] which results in increased expression of CCT3 mRNA (PMID 34911549)
- [Air Pollutants results in increased abundance of [Ozone co-treated with the compound]] which results in increased expression of CCT7 mRNA (PMID 34911549)
- [Air Pollutants results in increased abundance of [Ozone co-treated with the compound]] which results in increased expression of CD101 mRNA (PMID 34911549)
- [Air Pollutants results in increased abundance of the compound] which results in increased expression of CD101 mRNA (PMID 34911549)
- [Air Pollutants results in increased abundance of [Ozone co-treated with the compound]] which results in increased expression of CD109 mRNA (PMID 34911549)
- [Air Pollutants results in increased abundance of [Ozone co-treated with the compound]] which results in increased expression of CD14 mRNA (PMID 34911549)
- [Air Pollutants results in increased abundance of [Ozone co-treated with the compound]] which results in increased expression of CD164L2 mRNA (PMID 34911549)
- [Air Pollutants results in increased abundance of the compound] which results in increased expression of CD177 mRNA (PMID 34911549)
- [Air Pollutants results in increased abundance of [Ozone co-treated with the compound]] which results in decreased expression of CD2 mRNA (PMID 34911549)
- [Air Pollutants results in increased abundance of [Ozone co-treated with the compound]] which results in increased expression of CD200R1 mRNA (PMID 34911549)
- [Air Pollutants results in increased abundance of [Ozone co-treated with the compound]] which results in increased expression of CD200R4 mRNA (PMID 34911549)
- [Air Pollutants results in increased abundance of [Ozone co-treated with the compound]] which results in decreased expression of CD207 mRNA (PMID 34911549)
- [Air Pollutants results in increased abundance of [Ozone co-treated with the compound]] which results in decreased expression of CD209A mRNA (PMID 34911549)
- [Air Pollutants results in increased abundance of [Ozone co-treated with the compound]] which results in decreased expression of CD209B mRNA (PMID 34911549)
- [Air Pollutants results in increased abundance of [Ozone co-treated with the compound]] which results in decreased expression of CD22 mRNA (PMID 34911549)
- [Air Pollutants results in increased abundance of the compound] which results in increased expression of CD244A mRNA (PMID 34911549)
- [Air Pollutants results in increased abundance of [Ozone co-treated with the compound]] which results in decreased expression of CD247 mRNA (PMID 34911549)
- [Air Pollutants results in increased abundance of [Ozone co-treated with the compound]] which results in decreased expression of CD27 mRNA (PMID 34911549)
- [Air Pollutants results in increased abundance of [Ozone co-treated with the compound]] which results in decreased expression of CD274 mRNA (PMID 34911549)
- [Air Pollutants results in increased abundance of [Ozone co-treated with the compound]] which results in increased expression of CD276 mRNA (PMID 34911549)
- [Air Pollutants results in increased abundance of [Ozone co-treated with the compound]] which results in decreased expression of CD28 mRNA (PMID 34911549)
- [Air Pollutants results in increased abundance of [Ozone co-treated with the compound]] which results in decreased expression of CD300A mRNA (PMID 34911549)
- [Air Pollutants results in increased abundance of [Ozone co-treated with the compound]] which results in decreased expression of CD300LD mRNA (PMID 34911549)
- [Air Pollutants results in increased abundance of the compound] which results in increased expression of CD300LD mRNA (PMID 34911549)
- [Air Pollutants results in increased abundance of [Ozone co-treated with the compound]] which results in decreased expression of CD300LD3 mRNA (PMID 34911549)
- [Air Pollutants results in increased abundance of [Ozone co-treated with the compound]] which results in increased expression of CD300LF mRNA (PMID 34911549)
- [Air Pollutants results in increased abundance of the compound] which results in increased expression of CD300LF mRNA (PMID 34911549)
- [Air Pollutants results in increased abundance of [Ozone co-treated with the compound]] which results in decreased expression of CD300LG mRNA (PMID 34911549)
- [Air Pollutants results in increased abundance of [Ozone co-treated with the compound]] which results in increased expression of CD302 mRNA (PMID 34911549)
- [Air Pollutants results in increased abundance of [Ozone co-treated with the compound]] which results in increased expression of CD320 mRNA (PMID 34911549)
- [Air Pollutants results in increased abundance of [Ozone co-treated with the compound]] which results in decreased expression of CD34 mRNA (PMID 34911549)
- [Air Pollutants results in increased abundance of [Ozone co-treated with the compound]] which results in decreased expression of CD36 mRNA (PMID 34911549)
- [Air Pollutants results in increased abundance of [Ozone co-treated with the compound]] which results in decreased expression of CD37 mRNA (PMID 34911549)
- [Air Pollutants results in increased abundance of [Ozone co-treated with the compound]] which results in decreased expression of CD3D mRNA (PMID 34911549)
- [Air Pollutants results in increased abundance of [Ozone co-treated with the compound]] which results in decreased expression of CD3E mRNA (PMID 34911549)
- [Air Pollutants results in increased abundance of [Ozone co-treated with the compound]] which results in decreased expression of CD3G mRNA (PMID 34911549)
- [Air Pollutants results in increased abundance of [Ozone co-treated with the compound]] which results in decreased expression of CD4 mRNA (PMID 34911549)
- [Air Pollutants results in increased abundance of the compound] which results in increased expression of CD44 mRNA (PMID 34911549)
- [Air Pollutants results in increased abundance of [Ozone co-treated with the compound]] which results in decreased expression of CD47 mRNA (PMID 34911549)
- [Air Pollutants results in increased abundance of [Ozone co-treated with the compound]] which results in decreased expression of CD48 mRNA (PMID 34911549)
- [Air Pollutants results in increased abundance of [Ozone co-treated with the compound]] which results in decreased expression of CD52 mRNA (PMID 34911549)
- [Air Pollutants results in increased abundance of [Ozone co-treated with the compound]] which results in decreased expression of CD53 mRNA (PMID 34911549)
- [Air Pollutants results in increased abundance of the compound] which results in increased expression of CD53 mRNA (PMID 34911549)
- [Air Pollutants results in increased abundance of [Ozone co-treated with the compound]] which results in increased expression of CD55B mRNA (PMID 34911549)
- [Air Pollutants results in increased abundance of [Ozone co-treated with the compound]] which results in decreased expression of CD6 mRNA (PMID 34911549)
- [Air Pollutants results in increased abundance of [Ozone co-treated with the compound]] which results in increased expression of CD63 mRNA (PMID 34911549)
- [Air Pollutants results in increased abundance of [Ozone co-treated with the compound]] which results in increased expression of CD68 mRNA (PMID 34911549)
- [Air Pollutants results in increased abundance of the compound] which results in increased expression of CD68 mRNA (PMID 34911549)
- [Air Pollutants results in increased abundance of [Ozone co-treated with the compound]] which results in decreased expression of CD69 mRNA (PMID 34911549)
- [Air Pollutants results in increased abundance of [Ozone co-treated with the compound]] which results in decreased expression of CD74 mRNA (PMID 34911549)
- [Air Pollutants results in increased abundance of [Ozone co-treated with the compound]] which results in decreased expression of CD79A mRNA (PMID 34911549)
- [Air Pollutants results in increased abundance of [Ozone co-treated with the compound]] which results in decreased expression of CD79B mRNA (PMID 34911549)
- [Air Pollutants results in increased abundance of [Ozone co-treated with the compound]] which results in decreased expression of CD84 mRNA (PMID 34911549)
- [Air Pollutants results in increased abundance of the compound] which results in increased expression of CD84 mRNA (PMID 34911549)
- [Air Pollutants results in increased abundance of [Ozone co-treated with the compound]] which results in decreased expression of CD8A mRNA (PMID 34911549)
- [Air Pollutants results in increased abundance of [Ozone co-treated with the compound]] which results in decreased expression of CD8B1 mRNA (PMID 34911549)
- [Air Pollutants results in increased abundance of [Ozone co-treated with the compound]] which results in decreased expression of CD93 mRNA (PMID 34911549)
- [Air Pollutants results in increased abundance of [Ozone co-treated with the compound]] which results in decreased expression of CDC14A mRNA (PMID 34911549)
- [Air Pollutants results in increased abundance of [Ozone co-treated with the compound]] which results in increased expression of CDC20 mRNA (PMID 34911549)
- [Air Pollutants results in increased abundance of [Ozone co-treated with the compound]] which results in increased expression of CDC20B mRNA (PMID 34911549)
- [Air Pollutants results in increased abundance of [Ozone co-treated with the compound]] which results in increased expression of CDC25A mRNA (PMID 34911549)
- [Air Pollutants results in increased abundance of [Ozone co-treated with the compound]] which results in increased expression of CDC25C mRNA (PMID 34911549)
- [Air Pollutants results in increased abundance of [Ozone co-treated with the compound]] which results in increased expression of CDC34 mRNA (PMID 34911549)
- [Air Pollutants results in increased abundance of [Ozone co-treated with the compound]] which results in decreased expression of CDC42EP1 mRNA (PMID 34911549)
- [Air Pollutants results in increased abundance of [Ozone co-treated with the compound]] which results in decreased expression of CDC42EP2 mRNA (PMID 34911549)
- [Air Pollutants results in increased abundance of [Ozone co-treated with the compound]] which results in decreased expression of CDC42EP4 mRNA (PMID 34911549)
- [Air Pollutants results in increased abundance of [Ozone co-treated with the compound]] which results in increased expression of CDC45 mRNA (PMID 34911549)
- [Air Pollutants results in increased abundance of [Ozone co-treated with the compound]] which results in increased expression of CDC6 mRNA (PMID 34911549)
- [Air Pollutants results in increased abundance of [Ozone co-treated with the compound]] which results in increased expression of CDCA2 mRNA (PMID 34911549)
- [Air Pollutants results in increased abundance of [Ozone co-treated with the compound]] which results in increased expression of CDCA3 mRNA (PMID 34911549)
- [Air Pollutants results in increased abundance of [Ozone co-treated with the compound]] which results in increased expression of CDCA5 mRNA (PMID 34911549)
- [Air Pollutants results in increased abundance of [Ozone co-treated with the compound]] which results in increased expression of CDCA7 mRNA (PMID 34911549)
- [Air Pollutants results in increased abundance of [Ozone co-treated with the compound]] which results in increased expression of CDCA8 mRNA (PMID 34911549)
- [Air Pollutants results in increased abundance of [Ozone co-treated with the compound]] which results in increased expression of CDH1 mRNA (PMID 34911549)
- [Air Pollutants results in increased abundance of [Ozone co-treated with the compound]] which results in decreased expression of CDH11 mRNA (PMID 34911549)
- [Air Pollutants results in increased abundance of [Ozone co-treated with the compound]] which results in decreased expression of CDH2 mRNA (PMID 34911549)
- [Air Pollutants results in increased abundance of [Ozone co-treated with the compound]] which results in increased expression of CDH24 mRNA (PMID 34911549)
- [Air Pollutants results in increased abundance of [Ozone co-treated with the compound]] which results in decreased expression of CDH5 mRNA (PMID 34911549)
- [Air Pollutants results in increased abundance of [Ozone co-treated with the compound]] which results in decreased expression of CDH6 mRNA (PMID 34911549)
- [Air Pollutants results in increased abundance of [Ozone co-treated with the compound]] which results in decreased expression of CDHR3 mRNA (PMID 34911549)
- [Air Pollutants results in increased abundance of [Ozone co-treated with the compound]] which results in increased expression of CDIN1 mRNA (PMID 34911549)
- [Air Pollutants results in increased abundance of [Ozone co-treated with the compound]] which results in increased expression of CDK1 mRNA (PMID 34911549)
- [Air Pollutants results in increased abundance of the compound] which results in increased expression of CDK1 mRNA (PMID 34911549)
- [Air Pollutants results in increased abundance of [Ozone co-treated with the compound]] which results in increased expression of CDK5RAP2 mRNA (PMID 34911549)
- [Air Pollutants results in increased abundance of the compound] which results in increased expression of CDKL5 mRNA (PMID 34911549)
- [Air Pollutants results in increased abundance of [Ozone co-treated with the compound]] which results in increased expression of CDKN3 mRNA (PMID 34911549)
- [Air Pollutants results in increased abundance of [Ozone co-treated with the compound]] which results in decreased expression of CDO1 mRNA (PMID 34911549)
- [Air Pollutants results in increased abundance of [Ozone co-treated with the compound]] which results in decreased expression of CDR2 mRNA (PMID 34911549)
- [Air Pollutants results in increased abundance of the compound] which results in increased expression of CDR2 mRNA (PMID 34911549)
- [Air Pollutants results in increased abundance of [Ozone co-treated with the compound]] which results in decreased expression of CDS2 mRNA (PMID 34911549)
- [Air Pollutants results in increased abundance of [Ozone co-treated with the compound]] which results in increased expression of CDT1 mRNA (PMID 34911549)
- [Air Pollutants results in increased abundance of the compound] which results in increased expression of CEACAM1 mRNA (PMID 34911549)
- [Air Pollutants results in increased abundance of [Ozone co-treated with the compound]] which results in decreased expression of CEBPD mRNA (PMID 34911549)
- [Air Pollutants results in increased abundance of [Ozone co-treated with the compound]] which results in increased expression of CEBPZOS mRNA (PMID 34911549)
- [Air Pollutants results in increased abundance of [Ozone co-treated with the compound]] which results in decreased expression of CEMIP2 mRNA (PMID 34911549)
- [Air Pollutants results in increased abundance of [Ozone co-treated with the compound]] which results in increased expression of CENPA mRNA (PMID 34911549)
- [Air Pollutants results in increased abundance of [Ozone co-treated with the compound]] which results in increased expression of CENPE mRNA (PMID 34911549)
- [Air Pollutants results in increased abundance of [Ozone co-treated with the compound]] which results in increased expression of CENPF mRNA (PMID 34911549)
- [Air Pollutants results in increased abundance of [Ozone co-treated with the compound]] which results in increased expression of CENPH mRNA (PMID 34911549)
- [Air Pollutants results in increased abundance of [Ozone co-treated with the compound]] which results in increased expression of CENPI mRNA (PMID 34911549)
- [Air Pollutants results in increased abundance of [Ozone co-treated with the compound]] which results in increased expression of CENPK mRNA (PMID 34911549)
- [Air Pollutants results in increased abundance of [Ozone co-treated with the compound]] which results in increased expression of CENPL mRNA (PMID 34911549)
- [Air Pollutants results in increased abundance of [Ozone co-treated with the compound]] which results in increased expression of CENPM mRNA (PMID 34911549)
- [Air Pollutants results in increased abundance of [Ozone co-treated with the compound]] which results in increased expression of CENPN mRNA (PMID 34911549)
- [Air Pollutants results in increased abundance of [Ozone co-treated with the compound]] which results in increased expression of CENPP mRNA (PMID 34911549)
- [Air Pollutants results in increased abundance of [Ozone co-treated with the compound]] which results in increased expression of CENPQ mRNA (PMID 34911549)
- [Air Pollutants results in increased abundance of [Ozone co-treated with the compound]] which results in increased expression of CENPS mRNA (PMID 34911549)
- [Air Pollutants results in increased abundance of [Ozone co-treated with the compound]] which results in increased expression of CENPU mRNA (PMID 34911549)
- [Air Pollutants results in increased abundance of [Ozone co-treated with the compound]] which results in increased expression of CENPV mRNA (PMID 34911549)
- [Air Pollutants results in increased abundance of [Ozone co-treated with the compound]] which results in increased expression of CENPW mRNA (PMID 34911549)
- [Air Pollutants results in increased abundance of [Ozone co-treated with the compound]] which results in increased expression of CEP128 mRNA (PMID 34911549)
- [Air Pollutants results in increased abundance of [Ozone co-treated with the compound]] which results in increased expression of CEP152 mRNA (PMID 34911549)
- [Air Pollutants results in increased abundance of [Ozone co-treated with the compound]] which results in increased expression of CEP295 mRNA (PMID 34911549)
- [Air Pollutants results in increased abundance of the compound] which results in increased expression of CEP295 mRNA (PMID 34911549)
- [Air Pollutants results in increased abundance of [Ozone co-treated with the compound]] which results in increased expression of CEP41 mRNA (PMID 34911549)
- [Air Pollutants results in increased abundance of [Ozone co-treated with the compound]] which results in increased expression of CEP43 mRNA (PMID 34911549)
- [Air Pollutants results in increased abundance of [Ozone co-treated with the compound]] which results in increased expression of CEP55 mRNA (PMID 34911549)
- [Air Pollutants results in increased abundance of [Ozone co-treated with the compound]] which results in increased expression of CEP57 mRNA (PMID 34911549)
- [Air Pollutants results in increased abundance of [Ozone co-treated with the compound]] which results in increased expression of CEP57L1 mRNA (PMID 34911549)
- [Air Pollutants results in increased abundance of [Ozone co-treated with the compound]] which results in increased expression of CEP78 mRNA (PMID 34911549)
- [Air Pollutants results in increased abundance of [Ozone co-treated with the compound]] which results in increased expression of CEP83 mRNA (PMID 34911549)
- [Air Pollutants results in increased abundance of [Ozone co-treated with the compound]] which results in increased expression of CEP89 mRNA (PMID 34911549)
- [Air Pollutants results in increased abundance of [Ozone co-treated with the compound]] which results in increased expression of CERS3 mRNA (PMID 34911549)
- [Air Pollutants results in increased abundance of [Ozone co-treated with the compound]] which results in decreased expression of CES1F mRNA (PMID 34911549)
- [Air Pollutants results in increased abundance of [Ozone co-treated with the compound]] which results in increased expression of CES1G mRNA (PMID 34911549)
- [Air Pollutants results in increased abundance of [Ozone co-treated with the compound]] which results in decreased expression of CES2B mRNA (PMID 34911549)
- [Air Pollutants results in increased abundance of [Ozone co-treated with the compound]] which results in decreased expression of CES2E mRNA (PMID 34911549)
- [Air Pollutants results in increased abundance of [Ozone co-treated with the compound]] which results in decreased expression of CES2G mRNA (PMID 34911549)
- [Air Pollutants results in increased abundance of [Ozone co-treated with the compound]] which results in increased expression of CETN2 mRNA (PMID 34911549)
- [Air Pollutants results in increased abundance of [Ozone co-treated with the compound]] which results in increased expression of CETN4 mRNA (PMID 34911549)
- [Air Pollutants results in increased abundance of [Ozone co-treated with the compound]] which results in increased expression of CFAP161 mRNA (PMID 34911549)
- [Air Pollutants results in increased abundance of [Ozone co-treated with the compound]] which results in increased expression of CFAP20DC mRNA (PMID 34911549)
- [Air Pollutants results in increased abundance of [Ozone co-treated with the compound]] which results in increased expression of CFAP210 mRNA (PMID 34911549)
- [Air Pollutants results in increased abundance of [Ozone co-treated with the compound]] which results in increased expression of CFAP298 mRNA (PMID 34911549)
- [Air Pollutants results in increased abundance of [Ozone co-treated with the compound]] which results in increased expression of CFAP300 mRNA (PMID 34911549)
- [Air Pollutants results in increased abundance of [Ozone co-treated with the compound]] which results in increased expression of CFAP36 mRNA (PMID 34911549)
- [Air Pollutants results in increased abundance of [Ozone co-treated with the compound]] which results in increased expression of CFAP45 mRNA (PMID 34911549)
- [Air Pollutants results in increased abundance of [Ozone co-treated with the compound]] which results in increased expression of CFAP52 mRNA (PMID 34911549)
- [Air Pollutants results in increased abundance of [Ozone co-treated with the compound]] which results in decreased expression of CFAP58 mRNA (PMID 34911549)
- [Air Pollutants results in increased abundance of [Ozone co-treated with the compound]] which results in decreased expression of CFD mRNA (PMID 34911549)
- [Air Pollutants results in increased abundance of [Ozone co-treated with the compound]] which results in decreased expression of CFH mRNA (PMID 34911549)
- [Air Pollutants results in increased abundance of [Ozone co-treated with the compound]] which results in decreased expression of CFP mRNA (PMID 34911549)
- [Air Pollutants results in increased abundance of [Ozone co-treated with the compound]] which results in decreased expression of CFTR mRNA (PMID 34911549)
- [Air Pollutants results in increased abundance of [Ozone co-treated with the compound]] which results in increased expression of CGREF1 mRNA (PMID 34911549)
- [Air Pollutants results in increased abundance of [Ozone co-treated with the compound]] which results in increased expression of CH25H mRNA (PMID 34911549)
- [Air Pollutants results in increased abundance of [Ozone co-treated with the compound]] which results in increased expression of CHAC2 mRNA (PMID 34911549)
- [Air Pollutants results in increased abundance of [Ozone co-treated with the compound]] which results in increased expression of CHAF1A mRNA (PMID 34911549)
- [Air Pollutants results in increased abundance of [Ozone co-treated with the compound]] which results in increased expression of CHAF1B mRNA (PMID 34911549)
- [Air Pollutants results in increased abundance of [Ozone co-treated with the compound]] which results in increased expression of CHD5 mRNA (PMID 34911549)
- [Air Pollutants results in increased abundance of [Ozone co-treated with the compound]] which results in increased expression of CHEK1 mRNA (PMID 34911549)
- [Air Pollutants results in increased abundance of [Ozone co-treated with the compound]] which results in increased expression of CHIA1 mRNA (PMID 34911549)
- [Air Pollutants results in increased abundance of [Ozone co-treated with the compound]] which results in decreased expression of CHIC1 mRNA (PMID 34911549)
- [Air Pollutants results in increased abundance of the compound] which results in increased expression of CHIC2 mRNA (PMID 34911549)
- [Air Pollutants results in increased abundance of [Ozone co-treated with the compound]] which results in increased expression of CHIL3 mRNA (PMID 34911549)
- [the compound co-treated with Ozone] results in increased expression of CHIL3 mRNA (PMID 36303316)
- [Air Pollutants results in increased abundance of [Ozone co-treated with the compound]] which results in decreased expression of CHKA mRNA (PMID 34911549)
- [Air Pollutants results in increased abundance of [Ozone co-treated with the compound]] which results in increased expression of CHL1 mRNA (PMID 34911549)
- [Air Pollutants results in increased abundance of the compound] which results in increased expression of CHORDC1 mRNA (PMID 34911549)
- [Air Pollutants results in increased abundance of [Ozone co-treated with the compound]] which results in decreased expression of CHP2 mRNA (PMID 34911549)
- [Air Pollutants results in increased abundance of [Ozone co-treated with the compound]] which results in decreased expression of CHRDL1 mRNA (PMID 34911549)
- [Air Pollutants results in increased abundance of [Ozone co-treated with the compound]] which results in decreased expression of CHST1 mRNA (PMID 34911549)
- [Air Pollutants results in increased abundance of [Ozone co-treated with the compound]] which results in decreased expression of CHST10 mRNA (PMID 34911549)
- [Air Pollutants results in increased abundance of [Ozone co-treated with the compound]] which results in decreased expression of CHST15 mRNA (PMID 34911549)
- [Air Pollutants results in increased abundance of [Ozone co-treated with the compound]] which results in decreased expression of CHST2 mRNA (PMID 34911549)
- [Air Pollutants results in increased abundance of [Ozone co-treated with the compound]] which results in decreased expression of CHST3 mRNA (PMID 34911549)
- [Air Pollutants results in increased abundance of [Ozone co-treated with the compound]] which results in increased expression of CHTF18 mRNA (PMID 34911549)
- Ozone promotes the reaction [the compound results in increased phosphorylation of CHUK protein] (PMID 27570198)
- [Air Pollutants results in increased abundance of [Ozone co-treated with the compound]] which results in increased expression of CIAO2A mRNA (PMID 34911549)
- [Air Pollutants results in increased abundance of [Ozone co-treated with the compound]] which results in decreased expression of CIART mRNA (PMID 34911549)
- [Air Pollutants results in increased abundance of the compound] which results in decreased expression of CIART mRNA (PMID 34911549)
- [Air Pollutants results in increased abundance of [Ozone co-treated with the compound]] which results in increased expression of CIB1 mRNA (PMID 34911549)
- [Air Pollutants results in increased abundance of [Ozone co-treated with the compound]] which results in increased expression of CIBAR1 mRNA (PMID 34911549)
- [Air Pollutants results in increased abundance of [Ozone co-treated with the compound]] which results in increased expression of CIBAR2 mRNA (PMID 34911549)
- [Air Pollutants results in increased abundance of [Ozone co-treated with the compound]] which results in decreased expression of CIDEA mRNA (PMID 34911549)
- [Air Pollutants results in increased abundance of [Ozone co-treated with the compound]] which results in decreased expression of CIDEC mRNA (PMID 34911549)
- [Air Pollutants results in increased abundance of [Ozone co-treated with the compound]] which results in decreased expression of CIITA mRNA (PMID 34911549)
- [Air Pollutants results in increased abundance of [Ozone co-treated with the compound]] which results in increased expression of CILP mRNA (PMID 34911549)
- [Air Pollutants results in increased abundance of [Ozone co-treated with the compound]] which results in increased expression of CIP2A mRNA (PMID 34911549)
- [Air Pollutants results in increased abundance of the compound] which results in increased expression of CIP2A mRNA (PMID 34911549)
- [Air Pollutants results in increased abundance of [Ozone co-treated with the compound]] which results in decreased expression of CIRBP mRNA (PMID 34911549)
- [Air Pollutants results in increased abundance of [Ozone co-treated with the compound]] which results in increased expression of CISD3 mRNA (PMID 34911549)
- [Air Pollutants results in increased abundance of [Ozone co-treated with the compound]] which results in increased expression of CIT mRNA (PMID 34911549)
- [Air Pollutants results in increased abundance of [Ozone co-treated with the compound]] which results in increased expression of CKAP2 mRNA (PMID 34911549)
- [Air Pollutants results in increased abundance of [Ozone co-treated with the compound]] which results in increased expression of CKAP2L mRNA (PMID 34911549)
- [Air Pollutants results in increased abundance of the compound] which results in increased expression of CKAP2L mRNA (PMID 34911549)
- [Air Pollutants results in increased abundance of [Ozone co-treated with the compound]] which results in increased expression of CKAP4 mRNA (PMID 34911549)
- [Air Pollutants results in increased abundance of [Ozone co-treated with the compound]] which results in increased expression of CKMT1 mRNA (PMID 34911549)
- [Air Pollutants results in increased abundance of [Ozone co-treated with the compound]] which results in increased expression of CKS1B mRNA (PMID 34911549)
- [Air Pollutants results in increased abundance of [Ozone co-treated with the compound]] which results in increased expression of CKS2 mRNA (PMID 34911549)

Compound: Soot (MeSH D053260)
